Compound: 2',4,4',6'-Tetrahydroxychalcone 4'-O-glucoside
KEGG compound C16407
Also called: THC 4'-glucoside; Chalconaringenin 4'-glucoside; 2',4,4',6'-Tetrahydroxychalcone 4'-O-beta-D-glucoside

Properties:
Formula: C21H22O10
Exact mass: 434.1213
Mol weight: 434.39

Reactions:
Naringenin chalcone + UDP-glucose <=> 2',4,4',6'-Tetrahydroxychalcone 4'-O-glucoside + UDP (R08006, EC 2.4.1.286)
2',4,4',6'-Tetrahydroxychalcone 4'-O-glucoside + Oxygen <=> Aureusidin 6-O-glucoside + H2O (R08008, EC 1.21.3.6)

Pathways:
Flavonoid biosynthesis (map00941)
Biosynthesis of secondary metabolites (map01110)

Classification:
Lipids > PK  Polyketides > PK12 Flavonoids > PK1212 Chalcones and dihydrochalcones
Phytochemical compounds > Flavonoids > Flavonoids > Chalcones
Glycosides > O-glycosides > Chalcone glycosides

Cross-references:
PubChem: 47205705
LIPIDMAPS: LMPK12120251
KNApSAcK: C00007882
NIKKAJI: J1.863.016H
